Pathway figure: Schematic representation of canonical and non-canonical NFKB activating pathway
Paper: Rare Mendelian Primary Immunodeficiency diseases associated to impaired NF-κB signaling. Mariateresa Paciolla, et al. Genes Immun. 2015 Jun;16(4):239-246. PMC4457537, F3
Possible Homo sapiens genes, matched automatically to the figure's text: NFKB1, MAP3K14, MAP4K4, CHUK, IKBKB, IKBKG, IKBKE, TBK1, CUX1, NFKB2, OAS3, PMEL, SART3, TPX2, SND1, ASCC2, RELB, NFKBIA, RELA, SYT1, GORASP1, WNK1, FKBP4, GTF2H4, PMPCB, PSIP1, H3P42, CD40, ARHGEF7, ASCC1, H3P40

Caption: Schematic representation of canonical and non-canonical NF-κB activating pathway.
